prdm14 (ZFIN:ZDB-GENE-030131-2709)
GO-CAM causal activity model. Organism: Danio rerio.

Annotated activities:
- prdm14 acts causally upstream of or within stem cell population maintenance [PMID 30630825]
- prdm14 acts causally upstream of or within axonogenesis [PMID 23136389]
- prdm14 acts causally upstream of or within negative regulation of heterochromatin formation [PMID 30630825]
Other statements:
- prdm14 (located in nucleus) [PMID 23136389]